ZNF571-AS1 (Homo sapiens): relations recorded in Comparative Toxicogenomics Database

ZNF571-AS1 is affected by aflatoxin B1 [PMID 30157460].